Reaction: (S)-malate + plastoquinone-9 = oxaloacetate + plastoquinol A
Not balanced or not checked.
Compounds:
- (S)-malate (MNXM1107192; chebi:15589), C4H4O5, charge -2, SMILES O=C([O-])C[C@H](O)C(=O)[O-]
- plastoquinone-9 (MNXM732531; chebi:28377), C53H80O2, charge 0, SMILES CC(C)=CCC/C(C)=C/CC/C(C)=C/CC/C(C)=C/CC/C(C)=C/CC/C(C)=C/CC/C(C)=C/CC/C(C)=C/CC/C(C)=C/CC1=CC(=O)C(C)=C(C)C1=O
- oxaloacetate (MNXM46; chebi:16452), C4H2O5, charge -2, SMILES O=C([O-])CC(=O)C(=O)[O-]
- plastoquinol A (MNXM680680; seedM:cpd29046)

The same reaction in each source database:
- ModelSEED: 2 H+ + L-Malate + Plastoquinone A = Oxaloacetate + plastoquinol A

Names: malate dehydrogenase (quinone); MALATE-DEHYDROGENASE-ACCEPTOR-RXN.c.plantexp.CPDQT-459_PLASTOQUINONE-9
EC numbers: 1.1.5.4 (malate dehydrogenase (quinone))
Source identifiers: ModelSEED rxn37602
MetaNetX MNXR182410
